rny2 (ZFIN:ZDB-GENE-090929-315)
Organism: Danio rerio
Type: Gene Ontology causal activity model

Annotated activities:
- nc.rny2 acts causally upstream of or within response to vitamin D [direct assay: PMID 24650217]